Reaction: malonyl-CoA (MNXM1106093) + an anthocyanidin-3-O-beta-D-glucoside (MNXM738236) = an anthocyanidin-3-O-(6-O-malonyl-beta-D-glucoside) (MNXM726483) + CoA (MNXM727276)
Mass and charge balanced.
Compounds:
- malonyl-CoA (MNXM1106093; chebi:57384), C24H33N7O19P3S, charge -5, SMILES CC(C)(COP(=O)([O-])OP(=O)([O-])OC[C@H]1O[C@@H](N2C=NC3=C2N=CN=C3N)[C@H](O)[C@@H]1OP(=O)([O-])[O-])[C@@H](O)C(=O)NCCC(=O)NCCSC(=O)CC(=O)[O-]
- an anthocyanidin-3-O-beta-D-glucoside (MNXM738236; metacycM:Anthocyanidin-3-O-beta-D-glucosides), C21H12O7*9, charge 1, SMILES [*]C1=C([*])C([*])=C(C2=[O+]C3=C([*])C([*])=C([*])C([*])=C3C=C2O[C@@H]2O[C@H](CO)[C@@H](O)[C@H](O)[C@H]2O)C([*])=C1[*]
- an anthocyanidin-3-O-(6-O-malonyl-beta-D-glucoside) (MNXM726483; metacycM:Anthocyanidin-malonyl-beta-D-glucosides), C24H13O10*9, charge 0, SMILES [*]C1=C([*])C([*])=C(C2=[O+]C3=C([*])C([*])=C([*])C([*])=C3C=C2O[C@@H]2O[C@@H](COC(=O)CC(=O)[O-])[C@@H](O)[C@H](O)[C@H]2O)C([*])=C1[*]
- CoA (MNXM727276; chebi:57287), C21H32N7O16P3S, charge -4, SMILES CC(C)(COP(=O)([O-])OP(=O)([O-])OC[C@H]1O[C@@H](N2C=NC3=C2N=CN=C3N)[C@H](O)[C@@H]1OP(=O)([O-])[O-])[C@@H](O)C(=O)NCCC(=O)NCCS

The same reaction in each source database:
- MetaCyc: malonyl-CoA + an anthocyanidin-3-O-beta-D-glucoside => coenzyme A + an anthocyanidin-3-O-(6-O-malonyl-beta-D-glucoside)

Names: anthocyanin 6''-O-malonyltransferase
EC numbers: 2.3.1.171 (anthocyanin 6''-O-malonyltransferase)
Source identifiers: MetaCyc 2.3.1.171-RXN
MetaNetX MNXR149836
